MNXR167214: N-acyl-aromatic-L-amino acid amidohydrolase

Reaction: acetate (MNXM26) + an S-substituted L-cysteine (MNXM726959) = an N-acetyl-L-cysteine-S-conjugate (MNXM737352) + H2O (WATER)
Not balanced or not checked.
Compounds:
- acetate (MNXM26; chebi:30089), C2H3O2, charge -1, SMILES CC(=O)[O-]
- an S-substituted L-cysteine (MNXM726959; chebi:58717), C3H6NO2S*, charge 0, SMILES [*]SC[C@H]([NH3+])C(=O)[O-]
- an N-acetyl-L-cysteine-S-conjugate (MNXM737352; chebi:58718), C5H7NO3S*, charge -1, SMILES [*]SC[C@H](NC(C)=O)C(=O)[O-]
- H2O (WATER; mnx:WATER), H2O, charge 0, SMILES [H]O[H]
EC numbers: 3.5.1.114 (N-acyl-aromatic-L-amino acid amidohydrolase); 3.5.1.14 (N-acyl-aliphatic-L-amino acid amidohydrolase)

The same reaction in each source database:
- Rhea 36855: an N-acetyl-L-cysteine-S-conjugate + H2O = an S-substituted L-cysteine + acetate
